scytalone (cpd39383) in ModelSEED biochemistry

formula C10H10O4, charge 0; SMILES O=C1CC(O)Cc2cc(O)cc(O)c21; InChIKey RTWVXIIKUFSDJB-UHFFFAOYSA-N

Synonyms: 3,6,8-trihydroxy-3,4-dihydronaphthalen-1(2H)-one

ChEBI 16945

Consumed in:
- NADP + scytalone => NADPH + H+ + 1,3,6,8-Naphthalenetetrol (rxn49440)
- scytalone => H2O + 1,3,8-Naphthalenertriol (rxn49622)